Curated chemical-gene interactions, Comparative Toxicogenomics Database
Organism: Homo sapiens

The compound results in decreased activity of protein:
- CYP3A4, CYP3A5 (PMID 34189909)

Interactions in context:
- CYP3A4 protein results in increased metabolism of the compound (PMID 34189909)
- the compound inhibits the reaction [CYP3A4 protein results in increased hydroxylation of Midazolam] (PMID 34189909)
- the compound inhibits the reaction [[CYP3A4 protein results in increased hydroxylation of Midazolam] which results in increased chemical synthesis of 1-hydroxymethylmidazolam] (PMID 34189909)
- the compound inhibits the reaction [CYP3A4 protein results in increased hydroxylation of Rivaroxaban] (PMID 34189909)
- the compound inhibits the reaction [CYP3A4 protein results in increased hydroxylation of Testosterone] (PMID 34189909)
- the compound inhibits the reaction [[CYP3A4 protein results in increased hydroxylation of Testosterone] which results in increased chemical synthesis of 6 beta-hydroxytestosterone] (PMID 34189909)
- Ketoconazole inhibits the reaction [the compound results in decreased activity of CYP3A4 protein] (PMID 34189909)
- NADP deficiency inhibits the reaction [the compound inhibits the reaction [CYP3A4 protein results in increased hydroxylation of Midazolam]] (PMID 34189909)
- NADP deficiency inhibits the reaction [the compound inhibits the reaction [[CYP3A4 protein results in increased hydroxylation of Midazolam] which results in increased chemical synthesis of 1-hydroxymethylmidazolam]] (PMID 34189909)
- NADP deficiency inhibits the reaction [the compound inhibits the reaction [CYP3A4 protein results in increased hydroxylation of Testosterone]] (PMID 34189909)
- NADP deficiency inhibits the reaction [the compound inhibits the reaction [[CYP3A4 protein results in increased hydroxylation of Testosterone] which results in increased chemical synthesis of 6 beta-hydroxytestosterone]] (PMID 34189909)
- Testosterone inhibits the reaction [the compound results in decreased activity of CYP3A4 protein] (PMID 34189909)
- CYP3A5 protein results in increased metabolism of the compound (PMID 34189909)
- the compound inhibits the reaction [CYP3A5 protein results in increased hydroxylation of Midazolam] (PMID 34189909)
- the compound inhibits the reaction [[CYP3A5 protein results in increased hydroxylation of Midazolam] which results in increased chemical synthesis of 1-hydroxymethylmidazolam] (PMID 34189909)
- the compound inhibits the reaction [CYP3A5 protein results in increased hydroxylation of Rivaroxaban] (PMID 34189909)
- the compound inhibits the reaction [CYP3A5 protein results in increased hydroxylation of Testosterone] (PMID 34189909)
- the compound inhibits the reaction [[CYP3A5 protein results in increased hydroxylation of Testosterone] which results in increased chemical synthesis of 6 beta-hydroxytestosterone] (PMID 34189909)
- Ketoconazole inhibits the reaction [the compound results in decreased activity of CYP3A5 protein] (PMID 34189909)
- Testosterone inhibits the reaction [the compound results in decreased activity of CYP3A5 protein] (PMID 34189909)

Compound: erdafitinib (MeSH C000604580)
